BBS2 (Homo sapiens): relations recorded in Comparative Toxicogenomics Database
Pathway Commons computed the links between genes from records about chemicals. Many just mean that two genes share a chemical or a treatment in the cited papers.

BBS2 is affected by (-)-epigallocatechin 3-gallate [PMID 22079256]; 2-methylcholine [PMID 21179406]; 4,4'-sulfonyldiphenol [PMID 31601247]; 5-aza-2'-deoxycytidine [PMID 23300844]; CGP 52608 [PMID 28238834]; Copper [PMID 24690739]; Lactic Acid [PMID 30851411]; N(alpha)-methyl-L-tryptophan [PMID 31054353]; Resveratrol [PMID 23557933, 26667767]; acrylamide [PMID 32763439]; aflatoxin B1 [PMID 27153756, 30157460]; all-trans-retinoic acid [PMID 23724009]; aristolochic acid A [PMID 33212167]; benzo[a]pyrene [PMID 27901495]; bisphenol A [PMID 31601247]; cadmium atom [PMID 35301059]; chromium(6+) [PMID 30690063]; cisplatin [PMID 23300844, 27392435]; copper(II) sulfate [PMID 19549813]; cyclosporin A [PMID 25562108]; disulfiram [PMID 24690739]; doxorubicin [PMID 29803840]; fulvestrant [PMID 31601247]; lipopolysaccharide [PMID 26667767]; menadione [PMID 20044591].
BBS2 is affected by methyl methanesulfonate [PMID 23649840]; niclosamide [PMID 36318118]; paracetamol [PMID 22230336]; potassium chromate [PMID 22079256, 22714537]; quercetin [PMID 21632981]; sunitinib [PMID 31533062]; valproic acid [PMID 23179753, 24935251, 25979313, 29154799].
BBS2 is in a complex with RORA.